Equation: 2-hydroxyethylphosphonate + NAD(+) = phosphonoacetaldehyde + NADH + H(+)
Participants:
- 2-hydroxyethylphosphonate [2-hydroxyethylphosphonic acid(1−)]: CHEBI:60991; formula C2H6O4P, charge -1; SMILES O=P([O-])(O)CCO
- NAD(+) [NAD(1−)]: CHEBI:57540; formula C21H26N7O14P2, charge -1; SMILES NC(=O)c1ccc[n+]([C@@H]2O[C@H](COP(=O)([O-])OP(=O)([O-])OC[C@H]3O[C@@H](n4cnc5c(N)ncnc54)[C@H](O)[C@@H]3O)[C@@H](O)[C@H]2O)c1
- phosphonoacetaldehyde [phosphonoacetaldehyde(1−)]: CHEBI:58383; formula C2H4O4P, charge -1; SMILES O=CCP(=O)([O-])O
- NADH [NADH(2−)]: CHEBI:57945; formula C21H27N7O14P2, charge -2; SMILES NC(=O)C1=CN([C@@H]2O[C@H](COP(=O)([O-])OP(=O)([O-])OC[C@H]3O[C@@H](n4cnc5c(N)ncnc54)[C@H](O)[C@@H]3O)[C@@H](O)[C@H]2O)C=CC1
- H(+) [hydron]: CHEBI:15378; formula H, charge 1; SMILES [H+]
Reaction SMILES (left to right): O=P([O-])(O)CCO.NC(=O)C1=CC=C[N+]([C@@H]2O[C@H](COP(=O)([O-])OP(=O)([O-])OC[C@H]3O[C@@H](N4C=NC5=C4N=CN=C5N)[C@H](O)[C@@H]3O)[C@@H](O)[C@H]2O)=C1>>[H]C(=O)CP(=O)([O-])O.NC(=O)C1=CN([C@@H]2O[C@H](COP(=O)([O-])OP(=O)([O-])OC[C@H]3O[C@@H](N4C=NC5=C4N=CN=C5N)[C@H](O)[C@@H]3O)[C@@H](O)[C@H]2O)C=CC1.[H+]
Status: approved, chemically balanced.

Enzymes curated in Swiss-Prot (1 proteins, 1 organisms):
- Streptomyces viridochromogenes (strain DSM 40736 / JCM 4977 / BCRC 1201 / Tue 494): phpC (D9XF45; experimental; PMID:17632514)

Literature: PMID:17632514

Enzyme classification: EC 1.1.1.309, phosphonoacetaldehyde reductase (NADH)
Cross-references: KEGG R09478; MetaCyc RXN-9009
Rhea entry RHEA:28078.
